# TPP regulon

Organism: Clostridium phytofermentans ISDg
Source: RegPrecise 3
Regulator type: RNA regulatory element
Size: 1 genes in 1 operons
Method: comparative genomics reconstruction; positions are relative to the first gene's start codon

Regulated operons:
Operon thiT
  Element: ATTGTATTGCTGGGG... at -145 (score 71.8)
  thiT: Substrate-specific component ThiT of thiamin ECF transporter

Biological process: Thiamine biosynthesis
Effector: Thiamine pyrophosphate
Regulator family: RF00059
Regulog: TPP - Clostridiaceae
